Organism: Leishmania major

Sub-pathway: L-methionine from S-methyl-5-thio-alpha-D-ribose 1-phosphate
Step 1 of 6: Methylthioribose-1-phosphate isomerase, gene LmjF36.4930, UniProt Q4Q0R9, EC 5.3.1.23
  5-(methylsulfanyl)-alpha-D-ribose 1-phosphate = 5-(methylsulfanyl)-D-ribulose 1-phosphate [RHEA:19989]
  Location: Cytoplasm. Nucleus
  Evidence for the pathway: by sequence model
Step 2 of 6: Probable methylthioribulose-1-phosphate dehydratase, gene LmjF28.1840, UniProt Q4Q882, EC 4.2.1.109
  5-(methylsulfanyl)-D-ribulose 1-phosphate = 5-methylsulfanyl-2,3-dioxopentyl phosphate + H2O [RHEA:15549]
  Cofactors: Zn(2+)
  Location: Cytoplasm
  Evidence for the pathway: by sequence model
Step 5 of 6: Acireductone dioxygenase, gene LMJF_20_0970, UniProt Q4QCU9, EC 1.13.11.54, 1.13.11.53
  1,2-dihydroxy-5-(methylsulfanyl)pent-1-en-3-one + O2 = 4-methylsulfanyl-2-oxobutanoate + formate + 2 H(+) [RHEA:24504]
  1,2-dihydroxy-5-(methylsulfanyl)pent-1-en-3-one + O2 = 3-(methylsulfanyl)propanoate + CO + formate + 2 H(+) [RHEA:14161]
  Cofactors: Fe(2+), Ni(2+)
  Location: Cytoplasm. Nucleus
  Evidence for the pathway: by sequence model

Pathway: L-methionine biosynthesis via salvage pathway (amino-acid biosynthesis) in Leishmania major.
